AIF1 (SGD:S000005357)
GO-CAM causal activity model. Organism: Saccharomyces cerevisiae S288C.

Annotated activities:
- AIF1 acts in positive regulation of apoptotic process [mutant phenotype: PMID 15381687]
- AIF1 acts in response to singlet oxygen [mutant phenotype: PMID 11409174]
Other statements:
- AIF1 (located in mitochondrion) [direct assay: PMID 15381687]
- AIF1 (located in nucleus) [direct assay: PMID 15381687]